Organism: Bacillus subtilis 168
Source: DBTBS 4.1
Positions: relative to the transcription start

Activated targets (2):
Operon ylaABCD
  - ylaC: SigA promoter, Matsumoto T, et al. (2005): DB NB
  - ylaD

Repressed targets (8):
Operon ssuBACD-ygaN
  - ssuB, aliphatic sulfonate ABC transporter (ATP-binding protein): SigA promoter, Erwin KN, et al. (2005): RG DB
  - ssuA, aliphatic sulfonate ABC transporter (binding lipoprotein)
  - ssuC, aliphatic sulfonate ABC transporter (permease)
  - ssuD, FMNH2-dependent aliphatic sulfonate monooxygenase
  - ygaN, putative sulfur-related oxidoreductase
- ytlI: SigA promoter, Erwin KN, et al. (2005): PE RG DB
Operon ytmIJKLMNO-ytnIJ-ribR-ytnLM
  - ytmI: SigA promoter, Erwin KN, et al. (2005): PE RG DB
Operon yxeKLMNOPQ
  - yxeL: Erwin KN, et al. (2005): RG DB

Regulon: YjbD regulon
Spx (YjbD) is a global regulator that controls gene expression under conditions of disulfide stress by interacting with the C-terminal domain of the alpha subunit of RNA polymerase
Factor type: ArsC family
